(S)-1-hydroxy-N-methylcanadine (cpd35312) in ModelSEED biochemistry

formula C21H24NO5, charge 1, mass 370.424; SMILES COc1ccc2c(c1OC)C[N+]1(C)CCc3cc4c(c(O)c3[C@@H]1C2)OCO4; InChIKey FJOUYKHTSXWRMH-UEDXYCIISA-O

Synonyms: (13aS)-14-hydroxy-9,10-dimethoxy-7-methyl-5,8,13,13a-tetrahydro-6H-[1,3]dioxolo[4,5-g]isoquinolino[3,2-a]isoquinolin-7-ium

MetaCyc CPD-21506; ChEBI 141633

Formed in:
- O2 + (S)-N-Methylcanadine + Reduced flavin <=> H2O + H+ + Flavin + (S)-1-hydroxy-N-methylcanadine (rxn48380, EC 1.14.14.fj)
- O2 + (S)-N-Methylcanadine + reduced [NADPH--hemoprotein reductase] <=> H2O + H+ + (S)-1-hydroxy-N-methylcanadine + oxidized [NADPH--hemoprotein reductase] (rxn54280)
Consumed in:
- O2 + Reduced flavin + (S)-1-hydroxy-N-methylcanadine <=> H2O + H+ + Flavin + (13S,14R)-1,13-dihydroxy-N-methylcanadine (rxn47592, EC 1.14.14.fk)
- O2 + (S)-1-hydroxy-N-methylcanadine + reduced [NADPH--hemoprotein reductase] <=> H2O + H+ + (13S,14R)-1,13-dihydroxy-N-methylcanadine + oxidized [NADPH--hemoprotein reductase] (rxn54281)